venom exonuclease
EC 3.1.15.1
Class: Hydrolases > Acting on ester bonds > Exonucleases that are active with either ribo- or deoxyribonucleic acids and produce 5'-phosphomonoesters
Also called: venom phosphodiesterase

Reaction
Exonucleolytic cleavage in the 3'- to 5'- direction to yield nucleoside 5'-phosphates

Comment
Preference for single-stranded substrate.

History
EC 3.1.15.1 created 1978

References
Laskowski M. , Sr. Pancreatic deoxyribonuclease I. In: Cantoni GL, Davies DR (eds). Procedures in Nucleic Acid Research. New York: Procedures in Nucleic Acid Research; 1966. p. 85-101.
